EB-47
organism not stated, Comparative Toxicogenomics Database, MeSH C000654825

EB-47 results in decreased activity of protein:
- TNKS, TNKS2 (PMID 24900770)
